RHOC (ras homolog gene family, member C)
Signalling relations curated in SPIKE. Organism: Homo sapiens.

- Member of: Rho GTPases (family)
- Upstream: MIR138 inhibits (-) RHOC by mrna stability [Jiang 2010, PMID 20232393]
- Interacts with: VHL (Y2H) [PMID 17145710, 17353931]; PINX1 (IP) [PMID 17353931]; ARHGDIA (Y2H) [PMID 17145710, 17353931]; CNKSR1 [PMID 15670823]; TRAF6 (Y2H) [PMID 17145710, 17353931]; MCC (Y2H) [PMID 17145710]; ARHGAP1 (IP) [PMID 16189514]; CSH1 (Y2H) [PMID 17145710]; RTKN (IP) [PMID 16189514]; IKBKE (Y2H) [PMID 17145710, 17353931]